Reaction: H2O + O2 + D-Isoleucine <-> NH3 + H2O2 + 3-Methyl-2-oxopentanoate (SABIO-RK)
MetaNetX Reaction: MNXR133692

Cyprinus carpio: D-amino-acid oxidase (EC 1.4.3.3), Q6TGN2. Source: Catalytic and structural characteristics of carp hepatopancreas D-amino acid oxidase expressed in Escherichia coli (PMID 15694590).
  O2 + D-Isoleucine + H2O => H2O2 + 3-Methyl-2-oxopentanoate + NH3; tissue hepatopancreas; rate law Michaelis-Menten; recombinant; pH 8, 37 °C; kcat/Km(D-Isoleucine) 7.22e+04 M^-1 s^-1, Km(D-Isoleucine) 0.00106 M, kcat 76.7 s^-1, Vmax 0.001967 mol s^-1 g^-1
Sus scrofa: D-amino-acid oxidase (EC 1.4.3.3), DAO (P00371). Source: Effects of hydrogen bonds in association with flavin and substrate in flavoenzyme d-amino acid oxidase. The catalytic and structural roles of Gly313 and Thr317 (PMID 11754736).
  H2O + O2 + D-Isoleucine => 3-Methyl-2-oxopentanoate + NH3 + H2O2; tissue kidney; cofactor FAD; recombinant; pH 8.3, 25 °C; concentration(FAD) 2e-05 M, Km(D-Isoleucine) 0.0013 M, concentration(O2) 0.00024 M, kcat 4.8 s^-1, kcat/Km(D-Isoleucine) 3700 M^-1 s^-1
  O2 + D-Isoleucine + H2O => 3-Methyl-2-oxopentanoate + NH3 + H2O2; tissue kidney; cofactor FAD; concentration(FAD) 2e-05 M, kcat 0.63 s^-1, kcat/Km(D-Isoleucine) 80 M^-1 s^-1, Km(D-Isoleucine) 0.0083 M, concentration(O2) 0.00024 M